# polyprenol dehydrogenase [NAD(P)H]
KEGG ortholog K11170
Symbol: DHRSX
EC: 1.1.1.441

[Reactions catalysed]
- Polyprenol + NAD+ <=> ditrans,polycis-Polyprenal + NADH + H+ (R13402)
- Dolichol + NADP+ <=> Dolichal + NADPH + H+ (R13403)

[Pathways]
- N-Glycan biosynthesis (map00510)
- Metabolic pathways (map01100)

[Diseases]
- Congenital disorders of glycosylation type I (H00118)

[Functional classification]
- Enzymes > 1. Oxidoreductases > 1.1  Acting on the CH-OH group of donors > 1.1.1  With NAD+ or NADP+ as acceptor > 1.1.1.441  polyprenol dehydrogenase [NAD(P)H]

[Genes in model organisms]
- Homo sapiens (human): DHRSX
- Mus musculus (house mouse): Dhrsx
- Rattus norvegicus (rat): Dhrsx
- Danio rerio (zebrafish): dhrsx

[References]
- Gianfrancesco F et al. Differential divergence of three human pseudoautosomal genes and their mouse homologs: implications for sex chromosome evolution. Genome Res 11:2095-100 (2001) doi:10.1101/gr.197001
- Wilson MP et al. A pseudoautosomal glycosylation disorder prompts the revision of dolichol biosynthesis. Cell 187:3585-3601.e22 (2024) doi:10.1016/j.cell.2024.04.041
